Secondary metabolites derived from the catabolism of L-Tyrosine and L-Phenylalanine in plants
Identification and Partial Characterization of an L-Tyrosine Aminotransferase (TAT) from Arabidopsis thaliana . Pranav R. Prabhu, et al. Biochem Res Int. 2010;2010:549572. PMC3005984, Figure 9

Secondary metabolites derived from the catabolism of L-Tyrosine and L-Phenylalanine in plants. The synthesis of secondary metabolites that are involved in plant defense occurs via the degradation of L-Tyrosine and L-Phenylalanine through the phenylpropanoid pathway.
